Metabolic Reprogramming in HIV-Associated Neurocognitive Disorders
Metabolic Reprogramming in HIV-Associated Neurocognitive Disorders. Charles N. S. Allen, et al. Front Cell Neurosci. 2022;16:812887. PMC8997587, F11

Graphical summary of project. A schematic representation of the pathway used by HIV-1 gp120 is elucidated here leading to metabolic reprogramming in neurons and contributing to cellular changes associated with HAND.

Text mining of the figure suggests these Homo sapiens genes: PTBP1, PKM, BDNF
